Receptor: G5E843
Organism: Mus musculus

Ligands in cell-cell communication lists:
E9QB01: listed by OmniPath ligrecextra; stimulation; PMID 16226035
Slit1 (Slit homolog 1 protein): listed by OmniPath ligrecextra; stimulation; PMID 16713569, 10433822, 21600986, 14761655, 10102268